HSD17B7: pathway-derived functional interactions
Reactome functional interaction network. Organism: Homo sapiens.

HSD17B7 is acted on by [expression control] STAT3.